Fatty acid biosynthesis in Staphylococcus aureus (strain USA300 / TCH1516)

Class: Lipid metabolism

Member: Acyl carrier protein, gene acpP (USA300HOU_1169), UniProt A8Z3R8
  Location: Cytoplasm
  Function: Carrier of the growing fatty acid chain in fatty acid biosynthesis.
  Evidence for the pathway: by sequence model
Member: Beta-ketoacyl-[acyl-carrier-protein] synthase III, gene fabH (USA300HOU_0941), UniProt A8Z088, EC 2.3.1.180
  malonyl-[ACP] + acetyl-CoA + H(+) = 3-oxobutanoyl-[ACP] + CO2 + CoA [RHEA:12080]
  Location: Cytoplasm
  Function: Catalyzes the condensation reaction of fatty acid synthesis by the addition to an acyl acceptor of two carbons from malonyl-ACP. Catalyzes the first condensation reaction which initiates fatty acid synthesis and may therefore play a role in governing the total rate of fatty acid production. Possesses both acetoacetyl-ACP synthase and acetyl transacylase activities. Its substrate specificity determines the biosynthesis of branched-chain and/or straight-chain of fatty acids.
  Evidence for the pathway: by sequence model
